isonitrile lipopeptide synthase
Rhea reaction RHEA:82171

Enzyme classification: EC 2.3.1.329, isonitrile lipopeptide synthase
Equation: L-lysyl-[peptidyl-carrier protein] + 2 (3R)-3-isocyanylbutanoyl-[ACP] + 2 NADPH = (2S)-2,6-bis[(3R)-3-isocyanobutanamido]hexan-1-ol + holo-[peptidyl-carrier protein] + 2 holo-[ACP] + 2 NADP(+)
Left side:
- L-lysyl-[peptidyl-carrier protein]: GENERIC:19819; reactive part O-[S-(L-lysyl)pantetheine-4'-phosphoryl]-L-serine residue (CHEBI:192518)
- 2 x (3R)-3-isocyanylbutanoyl-[ACP]: GENERIC:18456; reactive part O-[S-((3R)-3-isocyanoylbutenoyl)pantetheine-4'-phosphoryl]-L-serine residue (CHEBI:194102)
- 2 x NADPH [NADPH(4−)]: CHEBI:57783; formula C21H26N7O17P3, charge -4; SMILES NC(=O)C1=CN([C@@H]2O[C@H](COP(=O)([O-])OP(=O)([O-])OC[C@H]3O[C@@H](n4cnc5c(N)ncnc54)[C@H](OP(=O)([O-])[O-])[C@@H]3O)[C@@H](O)[C@H]2O)C=CC1
Right side:
- (2S)-2,6-bis[(3R)-3-isocyanobutanamido]hexan-1-ol: CHEBI:194108; formula C16H26N4O3, charge 0; SMILES [C-]#[N+][C@H](C)CC(=O)NCCCC[C@@H](CO)NC(=O)C[C@@H](C)[N+]#[C-]
- holo-[peptidyl-carrier protein]: GENERIC:11480; reactive part O-(pantetheine-4'-phosphoryl)-L-serine residue (CHEBI:64479)
- 2 x holo-[ACP]: GENERIC:9685; reactive part O-(pantetheine-4'-phosphoryl)-L-serine residue (CHEBI:64479)
- 2 x NADP(+) [NADP(3−)]: CHEBI:58349; formula C21H25N7O17P3, charge -3; SMILES NC(=O)c1ccc[n+]([C@@H]2O[C@H](COP(=O)([O-])OP(=O)([O-])OC[C@H]3O[C@@H](n4cnc5c(N)ncnc54)[C@H](OP(=O)([O-])[O-])[C@@H]3O)[C@@H](O)[C@H]2O)c1
Reaction SMILES (left to right): *N[C@@H](COP(=O)([O-])OCC(C)(C)[C@@H](O)C(=O)NCCC(=O)NCCSC(=O)[C@@H]([NH3+])CCCC[NH3+])C(*)=O.*N[C@@H](COP(=O)([O-])OCC(C)(C)[C@@H](O)C(=O)NCCC(=O)NCCSC(=O)C[C@@H](C)[N+]#[C-])C(*)=O.*N[C@@H](COP(=O)([O-])OCC(C)(C)[C@@H](O)C(=O)NCCC(=O)NCCSC(=O)C[C@@H](C)[N+]#[C-])C(*)=O.NC(=O)C1=CN([C@@H]2O[C@H](COP(=O)([O-])OP(=O)([O-])OC[C@H]3O[C@@H](N4C=NC5=C4N=CN=C5N)[C@H](OP(=O)([O-])[O-])[C@@H]3O)[C@@H](O)[C@H]2O)C=CC1.NC(=O)C1=CN([C@@H]2O[C@H](COP(=O)([O-])OP(=O)([O-])OC[C@H]3O[C@@H](N4C=NC5=C4N=CN=C5N)[C@H](OP(=O)([O-])[O-])[C@@H]3O)[C@@H](O)[C@H]2O)C=CC1>>[C-]#[N+][C@H](C)CC(=O)NCCCC[C@@H](CO)NC(=O)C[C@@H](C)[N+]#[C-].*N[C@@H](COP(=O)([O-])OCC(C)(C)[C@@H](O)C(=O)NCCC(=O)NCCS)C(*)=O.*N[C@@H](COP(=O)([O-])OCC(C)(C)[C@@H](O)C(=O)NCCC(=O)NCCS)C(*)=O.*N[C@@H](COP(=O)([O-])OCC(C)(C)[C@@H](O)C(=O)NCCC(=O)NCCS)C(*)=O.NC(=O)C1=CC=C[N+]([C@@H]2O[C@H](COP(=O)([O-])OP(=O)([O-])OC[C@H]3O[C@@H](N4C=NC5=C4N=CN=C5N)[C@H](OP(=O)([O-])[O-])[C@@H]3O)[C@@H](O)[C@H]2O)=C1.NC(=O)C1=CC=C[N+]([C@@H]2O[C@H](COP(=O)([O-])OP(=O)([O-])OC[C@H]3O[C@@H](N4C=NC5=C4N=CN=C5N)[C@H](OP(=O)([O-])[O-])[C@@H]3O)[C@@H](O)[C@H]2O)=C1
Status: approved, chemically balanced.
Cross-references: MetaCyc RXN-22665; KEGG R13508
Comment: RHEA:82171 part of RHEA:75547

Enzymes curated in Swiss-Prot (1 proteins, 1 organisms):
- Streptomyces coeruleorubidus: scoA, Isonitrile lipopeptide synthase (P0DX16; physiological direction left-to-right; experimental; PMID:28634299, PMID:29906336)

Literature: PMID:29906336, PMID:28634299
